Dichlorodiphenyl Dichloroethylene
Rana temporaria, Comparative Toxicogenomics Database, MeSH D003633

Dichlorodiphenyl Dichloroethylene results in decreased expression of mRNA:
- GH1, THRB, TSHB (PMID 17056472)
- CYP26A1 (PMID 16707153)

Dichlorodiphenyl Dichloroethylene results in decreased expression of protein:
- CYP26A1 (PMID 16707153)

Dichlorodiphenyl Dichloroethylene affects the expression of mRNA:
- THRA (PMID 17056472)
